# malonyl-CoA:2-hydroxybenzoyl-CoA malonyltransferase
KEGG reaction R10173

[Equation]
Malonyl-CoA + 2-Hydroxybenzoyl-CoA <=> 2 CoA + 4-Hydroxycoumarin + CO2

[Compounds]
  CoA (C00010, C21H36N7O16P3S)
  CO2 (C00011, CO2)
  Malonyl-CoA (C00083, C24H38N7O19P3S)
  2-Hydroxybenzoyl-CoA (C20394, C28H40N7O18P3S)
  4-Hydroxycoumarin (C20414, C9H6O3)

[Substrate-product pairs]
  CoA / Malonyl-CoA (RC00004)
  CoA / 2-Hydroxybenzoyl-CoA (RC00004)

[Enzymes]
  4-hydroxycoumarin synthase (EC 2.3.1.208)

[Cross-references]
  RHEA: 34178
